Decreased, mitochondrial oxidative phosphorylation leads to Decrease, ATP production
Key event relationship 3558, AOP-Wiki
Upstream event: Decreased, mitochondrial oxidative phosphorylation
Downstream event: Decrease, ATP production

Taxa (evidence): Lemna minor (high), Rattus norvegicus (high), Mus musculus (high), Pisum sativum (high)
Life stages: All life stages (high)
Sex: Unspecific (high)

Part of:
- Binding to plastoquinone B site leading to decreased population growth rate via photosystem II inhibition (AOP 567)

Description:
Oxidative phosphorylation (OXPHOS) is the primary mechanism for ATP synthesis in aerobic eukaryotic cells, coupling electron transport chain (ETC) activity to ATP production via the proton motive force (Mitchell, 1961; Nicholls & Ferguson, 2013). Experimental inhibition of ETC complexes (I–IV) or ATP synthase consistently results in decreased mitochondrial membrane potential and reduced ATP generation (Brand & Nicholls, 2011). Chemical uncouplers and respiratory chain inhibitors (e.g., rotenone, antimycin A) produce concentration-dependent declines in cellular ATP levels (Wallace, 2012). Together, biochemical, pharmacological, and bioenergetic studies provide strong mechanistic and quantitative evidence linking impaired OXPHOS directly to decreased ATP production.

Evidence collection:
Evidence was gathered through targeted literature searches focusing on mitochondrial bioenergetics, electron transport chain inhibition, and ATP synthesis measurements. Studies were selected that quantified both OXPHOS impairment (e.g., membrane potential, respiratory control ratio, complex activity) and ATP levels to ensure direct mechanistic linkage between decreased mitochondrial oxidative phosphorylation and reduced ATP production.

Weight of evidence:
Experimental evidence demonstrates that suppression of mitochondrial respiratory activity results in measurable declines in cellular ATP content. In isolated mitochondria, inhibition of complex I (rotenone), complex III (antimycin A), or complex IV (cyanide) reduces oxygen consumption rates and is accompanied by proportional decreases in ATP synthesis rates (Chance & Williams, 1955; Hatefi, 1985). Measurements of respiratory control ratios show that impaired electron flow diminishes ADP-stimulated phosphorylation efficiency (Nicholls, 2004). Genetic defects affecting ETC components similarly reduce ATP output and cellular energy charge (Wallace, 1999). Together, biochemical, pharmacological, and genetic evidence consistently supports a direct causal linkage between decreased OXPHOS capacity and reduced ATP production.

Biological plausibility:
The biological plausibility of this KER is high because ATP synthesis in aerobic cells is fundamentally dependent on oxidative phosphorylation (OXPHOS). Electron transport through complexes I–IV establishes a proton gradient across the inner mitochondrial membrane, which drives ATP synthase activity (Mitchell, 1961). Any reduction in electron flux decreases proton motive force and directly limits ATP generation (Hatefi, 1985). Experimental measurements of respiratory control demonstrate that impaired coupling efficiency reduces ADP phosphorylation rates (Chance & Williams, 1955). Furthermore, genetic defects in mitochondrial DNA or ETC components consistently result in reduced ATP availability and energetic failure at the cellular level (Wallace, 1999), confirming the mechanistic dependency.

Empirical evidence:
The empirical support of this KER is considered high.
Rationale: Extensive biochemical and pharmacological evidence demonstrates strong dose and temporal concordance between inhibition of mitochondrial oxidative phosphorylation (OXPHOS) and reduction in ATP production. Because ATP synthase activity depends directly on the proton motive force generated by the electron transport chain (ETC), disruption at any ETC complex consistently results in decreased ATP synthesis across experimental systems.
Dose-response concordance:
In isolated mitochondria, inhibition of Complex I by rotenone produces an IC₅₀ of ~5–20 nM, with 40–80% ATP reduction observed at 10–100 nM (Hatefi, 1985; Wallace, 1999). Antimycin A (Complex III inhibitor) shows IC₅₀ values of ~1–10 nM and induces >50% ATP depletion at low nanomolar concentrations (Nicholls, 2004). Oligomycin directly inhibits ATP synthase with IC₅₀ ~10–50 nM, reducing ATP production by >70% (Chance & Williams, 1955). These data demonstrate tight quantitative coupling between respiratory inhibition and ATP decline.
Incidence concordance:
Across diverse eukaryotic systems, inhibition of ETC complexes I–IV or ATP synthase consistently results in decreased mitochondrial membrane potential and reduced cellular ATP levels, confirming mechanistic dependency (Hatefi, 1985).
Temporal concordance:
ATP decline occurs rapidly following OXPHOS inhibition. In isolated mitochondria, suppression of ATP synthesis is detectable within seconds to minutes after inhibitor addition (Chance & Williams, 1955). In intact cells, measurable ATP depletion occurs within 5–30 minutes depending on metabolic reserve capacity (Nicholls, 2004), indicating immediate energetic consequences.

Uncertainties and inconsistencies:
because ATP levels may be transiently sustained through glycolysis, phosphocreatine buffering, or light reactions in chloroplasts, partially compensating for reduced mitochondrial OXPHOS (Nicholls, 2004; Raghavendra & Padmasree, 2003). Additionally, cell type–specific metabolic flexibility and mitochondrial reserve capacity can modify the quantitative relationship between respiratory inhibition and ATP depletion (Wallace, 1999).

Known modulating factors:
Modulating Factor (MF) | MF Specification | Effect(s) on the KER | Reference(s)
Glycolytic capacity | High vs. low glycolytic flux | High glycolytic capacity buffers ATP decline despite partial OXPHOS inhibition, reducing apparent magnitude of the KER | Nicholls, 2004
Phosphocreatine buffering | Creatine kinase system activity | Phosphocreatine stores transiently maintain ATP levels during acute OXPHOS inhibition, delaying ATP depletion | Nicholls, 2004
Photosynthetic light reactions | Chloroplast ATP production under illumination | In photosynthetic cells, light-driven ATP synthesis can partially compensate for reduced mitochondrial ATP production | Raghavendra & Padmasree, 2003
Mitochondrial reserve capacity | Spare respiratory capacity | Cells with high reserve capacity tolerate partial ETC inhibition before ATP levels decline | Wallace, 1999
Oxygen availability | Normoxia vs. hypoxia | Hypoxia independently limits ETC activity, amplifying ATP decline under OXPHOS impairment | Hatefi, 1985
Substrate availability | NADH/FADH₂ supply from TCA cycle | Limited reducing equivalents exacerbate ATP reduction during ETC inhibition | Hatefi, 1985
Cell type / tissue metabolic demand | High vs. low energy-demand tissues | High-demand tissues (e.g., muscle, neurons) exhibit more rapid ATP depletion when OXPHOS declines | Wallace, 1999

Quantitative understanding:
The quantitative understanding of this KER is high at the mechanistic level. ATP synthesis rate is directly proportional to proton motive force generated by electron transport, and reductions in respiratory flux translate into proportional declines in ATP production (Mitchell, 1961; Nicholls, 2004). Pharmacological inhibition of Complex I–III typically shows IC₅₀ values in the low nanomolar range (≈1–20 nM), with 40–80% ATP reduction observed at concentrations causing ≥50% respiration inhibition (Hatefi, 1985). The response–response relationship is approximately linear under moderate inhibition but becomes nonlinear near complete OXPHOS collapse due to loss of membrane potential and energetic failure (Wallace, 1999).

Response-response relationship:
The response–response relationship between decreased OXPHOS and ATP production is typically proportional under moderate inhibition, as ATP synthesis depends directly on proton motive force generated by electron transport (Mitchell, 1961). When respiratory inhibition exceeds ~70–80%, ATP decline becomes nonlinear due to membrane potential collapse and loss of phosphorylation capacity (Nicholls, 2004).

Time scale:
The time-scale of this KER is rapid. Following acute inhibition of electron transport, ATP synthesis declines within seconds to minutes in isolated mitochondria due to immediate loss of proton motive force (Chance & Williams, 1955). In intact cells, measurable ATP depletion typically occurs within 5–30 minutes (Nicholls, 2004).

Feedback loops:
Reduced ATP production activates AMP-activated protein kinase (AMPK), which downregulates anabolic pathways and can suppress mitochondrial activity, reinforcing energy limitation (Hardie, 2011). Conversely, ATP depletion stimulates glycolysis as a compensatory feedback mechanism. Severe ATP loss further destabilizes membrane potential, amplifying OXPHOS impairment.

Taxonomic applicability:
Taxonomic applicability:
This KER applies broadly to aerobic organisms possessing mitochondria with a functional electron transport chain (ETC) and ATP synthase. It is conserved across eukaryotes including animals, plants, fungi, and protists, as oxidative phosphorylation is the principal mechanism for ATP generation in mitochondria (Mitchell, 1961; Hatefi, 1985). In prokaryotes, analogous coupling between membrane-bound electron transport and ATP synthase occurs, but structural organization differs.
Sex applicability:
Not sex-specific. The biochemical mechanism of oxidative phosphorylation and ATP synthase function is conserved across sexes. However, quantitative sensitivity may vary due to sex-specific mitochondrial density, hormonal regulation, or metabolic demand (Wallace, 1999).
Life-stage applicability:
Applicable across all life stages that rely on mitochondrial respiration. Rapidly proliferating or high-energy-demand stages (e.g., embryonic, larval, neuronal, muscle tissues) may exhibit greater sensitivity to OXPHOS inhibition due to limited energetic buffering capacity (Nicholls, 2004).
Chemical domain:
Relevant to chemicals that impair mitochondrial electron transport or ATP synthase activity, including Complex I–IV inhibitors (e.g., rotenone, antimycin A, cyanide), ATP synthase inhibitors (e.g., oligomycin), and uncouplers of oxidative phosphorylation. Agents acting exclusively on glycolysis without affecting mitochondrial respiration fall outside this KER.

References:
Brand, M.D., & Nicholls, D.G. (2011). Assessing mitochondrial dysfunction in cells. Biochemical Journal, 435(2), 297–312.
Chance, B., & Williams, G.R. (1955). Respiratory enzymes in oxidative phosphorylation. I. Kinetics of oxygen utilization. Journal of Biological Chemistry, 217, 383–393.
Hardie, D.G. (2011). AMP-activated protein kinase: An energy sensor that regulates all aspects of cell function. Genes & Development, 25(18), 1895–1908.
Hatefi, Y. (1985). The mitochondrial electron transport and oxidative phosphorylation system. Annual Review of Biochemistry, 54, 1015–1069.
Mitchell, P. (1961). Coupling of phosphorylation to electron and hydrogen transfer by a chemiosmotic type of mechanism. Nature, 191, 144–148.
Nicholls, D.G. (2004). Mitochondrial membrane potential and aging. Aging Cell, 3(1), 35–40.
Nicholls, D.G., & Ferguson, S.J. (2013). Bioenergetics 4. Academic Press.
Raghavendra, A.S., & Padmasree, K. (2003). Beneficial interactions of mitochondrial metabolism with photosynthetic carbon assimilation. Trends in Plant Science, 8(11), 546–553.
Wallace, D.C. (1999). Mitochondrial diseases in man and mouse. Science, 283(5407), 1482–1488.
Wallace, D.C. (2012). Mitochondria and cancer. Nature Reviews Cancer, 12(10), 685–698.